Candidate Homo sapiens genes, from OCR of the figure and alias matching: TINCR, MIR630, NEAT1, BCAR4, HOTAIR, CD44, ERBB2, IGF1R, EGFR, PTEN, MIR638, UCA1, RPA1, BRCA1, MTOR, CCNE1, MIR613, CDK12, CCND1, CDH1, MIR873, CDK3, NANOG, MIR760, E2F1, CTNNB1, BAD, SNHG14, CCAT2, ZEB1, ZEB2, BNIP3, ZNF17, MIR1256, LINC00968

Caption: The most important ncRNAs that regulate ER and HER2 receptors, drug efflux, apoptosis, DDR, cell cycle arrest, EMT, and CSCs features in BC drug resistance. The arrows indicate the stimulation of the signaling pathway, while the T-bars indicate the inhibition of the signaling pathway. ncRNAs with tumor suppressor functions are stained green, while oncogenic ncRNAs are stained red. Figure created with Biorender.com.
Paper: Connecting the Missing Dots: ncRNAs as Critical Regulators of Therapeutic Susceptibility in Breast Cancer. Elena-Georgiana Dobre, et al. Cancers (Basel). 2020 Sep;12(9):2698. PMC7565380, F3
Pathway figure: Most important ncRNAs that regulate ER and HER2 receptors, drug efflux, apoptosis, DDR, cell cycle arrest, EMT, and CSCs features in BC drug resistance
